ADRB1-ADRB2 complex
Homo sapiens, CORUM

Most of the receptors expressed in cells exist as constitutive dimers and that, at least in undifferentiated fibroblasts, the proportion of homo- and heterodimers between the closely related beta1- and beta2-adrenergic receptors is determined by their relative levels of expression (PMID: 12244098). The data suggest that heterodimerization between beta1- and beta2-adrenergic receptors inhibits the agonist-promoted internalization of the beta2-adrenergic receptor and its ability to activate the ERK1/2 MAPK signaling pathway (PMID: 12140284).

Functions: G protein-coupled receptor signaling pathway; regulation of ERK1 and ERK2 cascade; adrenergic receptor signaling pathway
Cell line: HEK-293T cells
Purification: bioluminescence resonance energy transfer
Reference: PMID 12244098

Subunits (2):
- ADRB1 (adrenoceptor beta 1): Beta-1 adrenergic receptor
- ADRB2 (adrenoceptor beta 2): Beta-2 adrenergic receptor
